Schematic of the components of the integrated model
Mechanistic inferences on metabolic dysfunction in posttraumatic stress disorder from an integrated model and multiomic analysis: role of glucocorticoid receptor sensitivity. Pramod R. Somvanshi, et al. Am J Physiol Endocrinol Metab. 2019 Nov 1;317(5):E879-E898. PMC6879860, F3

A: schematic of the components of the integrated model. B: regulatory network representing 6 signaling pathways, 10 transcription factors, and the metabolic processes that are regulated by the network. Network comprises 1) mammalian target of rapamycin (mTOR) pathway, 2) insulin signaling pathway, 3) G protein-coupled receptor (GPCR) signaling pathway, 4) hypothalamic-pituitary-adrenal (HPA) axis, 5) inflammatory signaling, and 6) hypoxia signaling. These signaling pathways interact to activate downstream transcription regulatory network as shown in the transcription factor compartment. Signaling and transcription network collectively influence metabolic processes as represented in the metabolic pathways compartment. C: metabolic pathways coded in the metabolic simulator. Model constitutes glycolysis, gluconeogenesis, TCA cycle, urea cycle, lipogenesis, amino acid metabolism, hexose amine pathway, pentose phosphate pathway, oxidative phosphorylation, cholesterol pathway, and plasma metabolite fluxes. This model is further integrated with regulations from the regulatory network. ACOAc, acetyl Co-enzyme A (cytosolic); ADP, adenosine diphosphate; AKG, alpha-ketoglutarate; ALA, alanine; ARG, arginine; ASPRT, aspartate; ATP, adenosine triphosphate; CHOL, cholesterol; CIT, citrate; CITc, citrate (cytosolic); CITR, citrulline; CRBP, carbamoyl phosphate; F16BP, fructose-1-6-biphosphate; F6P, fructose-6-phosphate; FAD, flavin adenine dineucleotide; FFA, free fatty acids; GAP, glyceraldehyde phosphate; GDP, guanosine diphosphate; GLR, glycerol; TGL, triglycerides; GLU, glucose; G6P, glucose-6-phosphate; GLY, glycogen; GMT, glutamine; GRP, glycerol-3-phosphate; GTP, guanosine triphosphate; HMGCOA, β-hydroxy-β-methylglutaryl-CoA; LACT, lactate; MAL, malate; MALCOA, malonyl co-enzyme A; MEVL, mevelonate; NAD, nicotinamide adenine dinucleotide; NADP, nicotinamide denine dinucleotide phosphate; NH4, ammonia; OAA, oxaloacetic acid; OAAc, oxaloacetic acid (cytosolic); ORN, ornithine; PALCOA, palmitoyl co-enzyme A; PEP, phopsphoenoyl pyruvate; PROT, protein; PYR, pyruvate; R5P, ribose-5-phosphate; SCOA, succinyl Co-enzyme A; SQAL, squalene; SUC, succinate; UDP, uridine diphosphate; UTP, uridine triphosphate.

Possible Homo sapiens genes, matched automatically to the figure's text: CRH, MTOR, GRP, CIT, MAL
